# Cholest-5-ene-3beta,26-diol <=> Solasodine
KEGG reaction R08506

Equation:
Cholest-5-ene-3beta,26-diol <=> Solasodine

Compounds:
Solasodine (C10822, C27H43NO2)
Cholest-5-ene-3beta,26-diol (C15610, C27H46O2)

Substrate-product pairs:
Solasodine / Cholest-5-ene-3beta,26-diol (RC02258)

Comment:
multi-step reaction
incomplete reaction
